# Tiodazosin (USAN/INN)
KEGG drug D06154

## Properties
Formula: C18H21N7O4S
Exact mass: 431.1376
Mol weight: 431.47

## Efficacy
Antihypertensive

## Comment
Prazosin derivative

## Cross-references
CAS: 66969-81-1
PubChem: 47207812
LigandBox: D06154
NIKKAJI: J19.134E
